MNXR197990: Campest-4-en-3-one,NADPH:brassinosteroid C22alpha-hydroxylase

Reaction: (22S)-22-hydroxycampest-4-en-3-one + NADP(+) + H2O = H(+) + campest-4-en-3-one + O2 + NADPH
Mass and charge balanced.
Compounds:
- (22S)-22-hydroxycampest-4-en-3-one (MNXM1371528; chebi:72330), C28H46O2, charge 0, SMILES CC(C)[C@H](C)C[C@H](O)[C@@H](C)[C@H]1CC[C@H]2[C@@H]3CCC4=CC(=O)CC[C@]4(C)[C@H]3CC[C@]12C
- NADP(+) (MNXM5; chebi:58349), C21H25N7O17P3, charge -3, SMILES NC(=O)C1=CC=C[N+]([C@@H]2O[C@H](COP(=O)([O-])OP(=O)([O-])OC[C@H]3O[C@@H](N4C=NC5=C4N=CN=C5N)[C@H](OP(=O)([O-])[O-])[C@@H]3O)[C@@H](O)[C@H]2O)=C1
- H2O (WATER; mnx:WATER), H2O, charge 0, SMILES [H]O[H]
- H(+) (MNXM1; mnx:PROTON), H, charge 1, SMILES [H+]
- campest-4-en-3-one (MNXM735332; chebi:18534), C28H46O, charge 0, SMILES CC(C)[C@H](C)CC[C@@H](C)[C@H]1CC[C@H]2[C@@H]3CCC4=CC(=O)CC[C@]4(C)[C@H]3CC[C@]12C
- O2 (MNXM735438; chebi:15379), O2, charge 0, SMILES O=O
- NADPH (MNXM738702; chebi:57783), C21H26N7O17P3, charge -4, SMILES NC(=O)C1=CN([C@@H]2O[C@H](COP(=O)([O-])OP(=O)([O-])OC[C@H]3O[C@@H](N4C=NC5=C4N=CN=C5N)[C@H](OP(=O)([O-])[O-])[C@@H]3O)[C@@H](O)[C@H]2O)C=CC1
EC numbers: 1.14.13.-

The same reaction in each source database:
- ModelSEED rxn07285 (Campest-4-en-3-one,NADPH:brassinosteroid C22alpha-hydroxylase; R07452): NADPH + O2 + H+ + Campest-4-en-3-one = H2O + NADP + 22alpha-Hydroxy-campest-4-en-3-one
